MNXR188481: Mycolic Acid Cyclopropanation

Reaction: S-adenosyl-L-homocysteine + Cyclopropanated keto-meroacid ACP (2 cyclopropane rings) = S-adenosyl-L-methionine + Cyclopropanated keto-meroacid ACP (1 cyclopropane ring)
Not balanced or not checked.

The same reaction in each source database:
- BiGG MYC2CYC3: S-Adenosyl-L-homocysteine + H+ + Cyclopropanated keto-meroacid ACP (2 cyclopropane rings) = S-Adenosyl-L-methionine + Cyclopropanated keto-meroacid ACP (1 cyclopropane ring)
- ModelSEED rxn10668 (Mycolic Acid Cyclopropanation; MYC2CYC3): S-Adenosyl-L-methionine + cyclopropanated keto-meroacid ACP (1 cyclopropane ring) = S-Adenosyl-homocysteine + H+ + cyclopropanated keto-meroacid ACP (2 cyclopropane rings)
